Pathway figure: Autonomous Bioluminescence Systems: From Molecular Mechanisms to Emerging Applications
Paper: Autonomous Bioluminescence
Systems: From Molecular
Mechanisms to Emerging Applications. Subhan Hadi Kusuma, et al. JACS Au. 2025 Oct 18;5(11). PMC12648314, F4

Caption: Fungal bioluminescence reaction pathway
